Organism: Homo sapiens

Ligands in cell-cell communication lists:
- Chloride ion: listed by MetaLinksDB; metabolite binding; score 800
- Glycine: listed by MetaLinksDB; metabolite binding; score 620

Receptor: PTPRE
Protein name: Receptor-type tyrosine-protein phosphatase epsilon